ZBED6 (zinc finger BED-type containing 6)
Homo sapiens, CollecTRI2

Regulator class: DNA-binding transcription factor
Content: signed links from curated resources and from text mining of abstracts (ExTRI2); counts in brackets are statements of an increase or a decrease

Activated targets (7):
- MMP9 (matrix metallopeptidase 9): ExTRI2; PMID 24449804
- RPS6 (ribosomal protein S6): ExTRI2; PMID 36198355
- PTTG1 (PTTG1 regulator of sister chromatid separation, securin): ExTRI2; PMID 34296320
- IL6 (interleukin 6): ExTRI2; PMID 24449804
- SOCS3 (suppressor of cytokine signaling 3): ExTRI2; PMID 24449804
- NKX6-1 (NK6 homeobox 1): ExTRI2; PMID 29957057
- MAFA (MAF bZIP transcription factor A): ExTRI2; PMID 29957057

Repressed targets (4):
- CDH1 (cadherin 1): ExTRI2 (1 up, 1 down); PMID 26750727
- CDH2 (cadherin 2): ExTRI2 (0 up, 2 down); PMID 26750727
- IGF2 (insulin like growth factor 2): ExTRI2, GEREDB (1 up, 6 down); PMID 20016685, 34593874, 20134481, 26056301, 32557799, 34296320, 29440408, 36829600
- PPRC1 (PPARG related coactivator 1): ExTRI2; PMID 34296320

Targets with no sign in the literature, given a positive sign by the database's default rules (1):
- BARX2 (BARX homeobox 2): ExTRI2; PMID 36829600
